SynGO synapse annotation of Ppp1r9b
GO-CAM causal activity model. Organism: Rattus norvegicus.
Rationale: Figure 3: "RU144 (Fig. 3) and RU145 (not shown) were used to examine the distribution of the protein in rat brain by immunohistochemistry. The two antibodies gave identical staining patterns. At the light microscopic level, immunoreactivity appeared as very numerous small puncta, 0.5-1 μm in diameter (Fig. 3C). These immunoreactive puncta were abundant in the neuropil of virtually all brain regions examined. In the areas examined by electron microscopy (hippocampus and caudatoputamen), these puncta were resolved as dendritic spines (Fig. D and E). Immunoreactivity was intense in the spine neck and especially in the spine head, and disappeared abruptly at the junction between the spine neck and dendritic shaft (Fig. 3E). Within dendritic spines, immunoreaction product adhered to the cytoplasmic surface of the plasmalemma, the spine apparatus, and the postsynaptic density. Light microscopy showed that the intensity of dendritic spine immunoreactivity varied from region to region. The strongest immunoreactivity was present in the hippocampal formation and moderate levels were seen in caudatoputamen and dorsal thalamus (Fig. 3A)." "Immunoreactivity is not present in axon terminals (AT) or in the dendritic shaft (Den).". Experimental description: results: "Neuronal Distribution of the PP1 Binding Protein. RU144 (Fig. (Fig.3)3) and RU145 (not shown) were used to examine the distribution of the protein in rat brain by immunohistochemistry." "Antibody Production and Purification. The synthetic peptide DNGRAPDMAPEEVDESKKEDFSEAC (residues 367-390) was provided by Janet Crawford (W. M. Keck Foundation, Yale University). For immunization of rabbits, 5 mg of peptide was conjugated to 33 mg thyroglobulin (Sigma) using glutaraldehyde. Crude sera were affinity purified against the immunization peptide coupled to SulfoLink (Pierce)."
Gene products: Ppp1r9b

Annotated activities:
1. activity of Ppp1r9b [electron microscopy, immunodetection assay: PMID 9275233]
   occurs in: postsynaptic density (part of glutamatergic synapse (part of hypothalamus)) [PMID 9275233]
2. activity of Ppp1r9b [electron microscopy, immunodetection assay: PMID 9275233]
   occurs in: postsynaptic density (part of glutamatergic synapse (part of hippocampal formation)) [PMID 9275233]